# Osteo-oto-hepato-enteric syndrome
KEGG disease H02762
Category: Congenital malformation

Osteo-oto-hepato-enteric syndrome (OOHE) is a syndrome associating cholestasis, diarrhea, impaired hearing, and bone fragility. It has been reported that mutations in UNC45A cause this syndrome. UNC45A belongs to the conserved UCS protein family of myosin cochaperones, which participates in myosin-dependent functions, including cytokinesis, endocytosis, and muscle organization.

Genes:
UNC45A (unc-45 myosin chaperone A)

Classification:
Human diseases in ICD-11 classification > 20 Developmental anomalies > Multiple developmental anomalies or syndromes > LD2F  Syndromes with multiple structural anomalies, without predominant body system involvement

Cross-references:
ICD-11: LD2F.Y
OMIM: 619377

References:
Duclaux-Loras R et al. UNC45A deficiency causes microvillus inclusion disease-like phenotype by impairing myosin VB-dependent apical trafficking. J Clin Invest 132:154997 (2022) doi:10.1172/JCI154997
Esteve C et al. Loss-of-Function Mutations in UNC45A Cause a Syndrome Associating Cholestasis, Diarrhea, Impaired Hearing, and Bone Fragility. Am J Hum Genet 102:364-374 (2018) doi:10.1016/j.ajhg.2018.01.009
Wang R et al. Case report: Osteo-oto-hepato-enteric syndrome caused by UNC45A deficiency. Front Genet 13:1079481 (2022) doi:10.3389/fgene.2022.1079481
